Automatic matches of the figure's words to Homo sapiens gene names (unchecked): MIF, MTOR, GSK3B, AJUBA, SOST, CTNNB1

Caption: The role of phosphorylated GSK3β on polycystin-1/2 mutation of polycystic kidney disease. MIF stimulates cyst initiation and expansion via p-ERK/mTOR mediated cell proliferation pathway. GSK3β inhibitor (TDZD-8) or berberine may decrease renal cell proliferation and cyst expansion via p-ERK/p70-S6/c-Myc/Cyclin-D1/β-catenin modulation. From the macrophage aspect, high level of MIF in cyst modulate PI3K/Akt/GSK3β/MCP-1 axis and promotes renal tubule cell proliferation and cyst expansion. Phosphorylated GSK3β (inactive form) results in MCP-1 production and β-catenin activation during the process of vascular remodeling and aneurysm. M1/M2 macrophages participates in different stages of aneurysm development. Long-term lithium treatment may influence podocyte cell cycle and renal function by GSK3β suppression (phosphorylated form). GSK3β degradation by microRNA-92a triggers podocyte re-entry cell cycle and renal failure via Ajuba and YAP/TAZ signal pathway.
Paper: GSK3 modulation in acute lung injury, myocarditis and polycystic kidney disease-related aneurysm. Wei-Lun Liu, et al. Biochim Biophys Acta Mol Cell Res. 2020 Nov;1867(11):118798-118798. PMC7368652, F3
Pathway figure: Phosphorylated GSK3B on polycystin-1/2 mutation of polycystic kidney disease
